Enzymatic Metabolism of Flavonoids by Gut Microbiota and Its Impact on Gastrointestinal Cancer
Enzymatic Metabolism of Flavonoids by Gut Microbiota and Its Impact on Gastrointestinal Cancer. Raghad Khalid AL-Ishaq, et al. Cancers (Basel). 2021 Aug;13(16):3934. PMC8394324, F8

Schematic illustration of the impact of flavonoids on integrin activation. Red arrows represent the effects of GI cancer on the pathway, while the green arrows illustrate the impact of flavonoids on the pathway. Adapted from “Outside-in and Inside-out Integrin Signaling Pathways”, by BioRender.com (accessed on 3 August 2021).
